Organism: Escherichia coli K-12 MG1655
Source: EcoCyc 27.1

Reactions in order:
1. spermidine + glutathione + ATP => H+ + glutathionylspermidine + ADP + phosphate (EC 6.3.1.9, 6.3.1.8)
   enzyme: glutathionylspermidine synthetase, encoded by gss (b2988); cofactors: Mg2+; inhibited by phosphonate; Km ATP 83 µM, glutathione 700 µM, spermidine 60 µM; evidence: experimental, PMID 7775463, 20530482

Genes (1): gss

Pathway name: glutathionylspermidine biosynthesis

Identifier: PWY-4121
Pathway class: Amines and Polyamines Biosynthesis; Reductants Biosynthesis
Linked pathways: glutathione -> glutathione biosynthesis; spermidine -> spermidine biosynthesis I; glutathionylspermidine -> glutathionylspermidine + H2O => glutathione + spermidine
Evidence: experimental
References: PMID 8999955

Summary:
Polyamines (such as spermidine) and thiols (such as glutathione) are found in millimolar concentrations in most living organisms. Polyamines have a variety of roles, including charge neutralization and complexation of the anionic phosphodiester backbone of DNA. Thiols also have many roles, including detoxification of xenobiotics and reactive oxygen species, maintaining the redox balance in the cell, and serving as cofactors for many enzymatic reactions.

Several organisms are able to conjugate the two together by forming an amide link between spermidine and glutathione, resulting in either of the two forms N1-glutathionylspermidine, or N8-glutathionylspermidine.

This compound was first discovered in Escherichia coli, but was not characterized in regard to its physiological role. Later it was shown that the compound is present in the pathogenetic protozoa Trypanosoma and Leishmania [PMID 3883489]. In these parasites, a second glutathione molecule is added to glutathionylspermidine, forming trypanothione, which in these organisms provides the functional roles of glutathione (see trypanothione biosynthesis).

Glutathionylspermidine can be recycled back to spermidine and glutathione by an amidase activity, glutathionylspermidine + H2O => glutathione + spermidine [PMID 8999955].
